Pathway figure: Proposed mechanism of gastrointestinal exposure to SiO2 NPs induced AD-like neurotoxicity
Paper: Gastrointestinal exposure to silica nanoparticles induced Alzheimer’s disease-like neurotoxicity in mice relying on gut microbiota and modulation through TLR4/NF-κB and HDAC. Lisha Du, et al. J Nanobiotechnology. 2025;23(NA). PMC12128267, F9
Text mining of the figure suggests these Homo sapiens genes: NPS, HDAC1, HDAC3

Caption: Schematic representation of the proposed mechanism of gastrointestinal exposure to SiO2 NPs induced AD-like neurotoxicity. A Gastrointestinal exposure of mice to SiO2 NPs B induces intestinal pathological changes and inflammatory reactions, disrupting the homeostasis of intestinal microbiota and metabolite SCFAs, C damages the gut-brain barrier integrity, D activates neuroinflammation signaling pathway of TLR4/NF-κB p65, and interferes with HDAC3, HDAC1/OGG1 signaling pathways, and with the synaptic function in the brain, E causes AD-like neurotoxicity including cognitive impairment, neuroinflammation, basement membrane lysis, neuronal damage, and Aβ accumulation. (The red arrows are going down, the green arrows are going up). Part of this figure was drawn by SciDraw
